Organism: Homo sapiens
Source: CORUM
Cell line: brain
Purification: coimmunoprecipitation
Reference: PMID 28263187

Subunits (3):
- DISC1 (DISC1 scaffold protein): Disrupted in schizophrenia 1 protein
- HTT (huntingtin): Huntingtin
- PDE4B (phosphodiesterase 4B): 3',5'-cyclic-AMP phosphodiesterase 4B

Complex: HTT-DISC1-PDE4B complex
Aggregation of scaffolding protein DISC1 dysregulates phosphodiesterase 4 in Huntington's disease (PMID: 28263187).
Functions: 3',5'-cyclic-AMP phosphodiesterase activity
Disease: OMIM:143100, Huntington disease (PMID:28263187).
Drugs: Rolipram is an active site-directed small-molecule inhibitor specific for PDE4 (PMID: 28263187). Amlexanox is recognized as a non-selective inhibitor of PDE4B (PMID: 38631990).
